N-(1-phenylpropan-2-yl)hydroxylamine (cpd35306) in ModelSEED biochemistry

formula C9H13NO, charge 0, mass 151.208; SMILES CC(Cc1ccccc1)NO; InChIKey LPZRPPBVFGJUOJ-UHFFFAOYSA-N

MetaCyc CPD-20958

Formed in:
- NADPH + O2 + Amphetamine => H2O + NADP + N-(1-phenylpropan-2-yl)hydroxylamine (rxn43313)
Consumed in:
- NADPH + O2 + H+ + N-(1-phenylpropan-2-yl)hydroxylamine => 2 H2O + NADP + (E)-N-(1-phenylpropan-2-ylidene)hydroxylamine (rxn44658)